Organism: Homo sapiens

Steps (the source gives no order; links and order are inferred where one step's product is used by another):

Reaction 1: Complex assembly
Inputs: Plexin-D1 (PLXND1) [integral to membrane] + Sema3e [extracellular region]
Outputs: Sema3e/Plexin-D1 [integral to membrane]
Where:
  Sema3e/Plexin-D1 = complex of Plexin-D1 (PLXND1), Sema3e
PMID: 19027330, 22247010, 15550623
Next: step 9, step 2, step 11, step 12, regulation of synapse organization, focal adhesion assembly

Reaction 2
Inputs: PIP5K1B {inactive}
Outputs: PIP5K1B {active}
Location: plasma membrane
Enzyme or catalyst: Sema3e/Plexin-D1 [integral to membrane]
PMID: 21795701
Next: step 3

Reaction 3
Inputs: PI-4-P
Outputs: PI-4-5-P2
Location: plasma membrane
Enzyme or catalyst: PIP5K1B {active}
PMID: 20559679, 21795701
Next: step 4

Reaction 4
Inputs: ARFGEP100 (IQSEC1) {inactive}
Outputs: ARFGEP100 (IQSEC1) {active}
Enzyme or catalyst: PI-4-5-P2 [plasma membrane]
PMID: 21795701
Next: step 5, receptor recycling

Reaction 5
Inputs: ARF6/GDP {inactive, form 1} + GTP
Outputs: Arf6/GTP {active} + GDP
Enzyme or catalyst: ARFGEP100 (IQSEC1) {active}
Where:
  ARF6/GDP {inactive, form 1} = complex of Arf6, GDP
  Arf6/GTP {active} = complex of Arf6, GTP
PMID: 16461286, 11226253, 21795701
Next: step 6, step 7, step 8, endothelial cell migration, receptor recycling

Reaction 6: Transport
Inputs: alpha-beta1 Integrin [integral to membrane]
Outputs: alpha-beta1 Integrin [endosome]
Enzyme or catalyst: Arf6/GTP {active}
Where:
  alpha-beta1 Integrin = any of alpha8/beta1 Integrin, alpha10/beta1 Integrin, alpha6/beta1 Integrin, alpha1/beta1 Integrin, alpha3/beta1 Integrin, alpha2/beta1 Integrin, alphav/beta1 Integrin, alpha11/beta1 Integrin, alpha4/beta1 Integrin, alpha7/beta1 Integrin {form 1}, alpha5/beta1 Integrin, alpha9/beta1 Integrin
  alpha8/beta1 Integrin = complex of beta1 integrin (ITGB1), alpha8 Integrin (ITGA8)
  alpha10/beta1 Integrin = complex of beta1 integrin (ITGB1), alpha10 Integrin (ITGA10)
  alpha6/beta1 Integrin = complex of beta1 integrin (ITGB1), alpha6 Integrin (ITGA6)
  alpha1/beta1 Integrin = complex of beta1 integrin (ITGB1), alpha1 Integrin (ITGA1)
  alpha3/beta1 Integrin = complex of beta1 integrin (ITGB1), alpha3 Integrin (ITGA3)
  alpha2/beta1 Integrin = complex of beta1 integrin (ITGB1), alpha2 Integrin (ITGA2)
  alphav/beta1 Integrin = complex of beta1 integrin (ITGB1), alphaV Integrin (ITGAV)
  alpha11/beta1 Integrin = complex of beta1 integrin (ITGB1), alpha11 Integrin (ITGA11)
  alpha4/beta1 Integrin = complex of beta1 integrin (ITGB1), alpha4 Integrin (ITGA4)
  alpha7/beta1 Integrin {form 1} = complex of beta1 integrin (ITGB1), alpha7 Integrin (ITGA7)
  alpha5/beta1 Integrin = complex of beta1 integrin (ITGB1), alpha5 Integrin (ITGA5)
  alpha9/beta1 Integrin = complex of beta1 integrin (ITGB1), alpha9 Integrin (ITGA9)
PMID: 16461286
Next: cell adhesion mediated by integrin

Reaction 7: Complex assembly
Inputs: Arf6/GTP {active}

Reaction 8: Complex assembly
Inputs: Arf6/GTP {active}

Reaction 9: Complex assembly
Inputs: Rnd2 + Sema3e/Plexin-D1 [integral to membrane]
Outputs: Sema3e/Plexin-D1/Rnd2
Where:
  Sema3e/Plexin-D1/Rnd2 = complex of Plexin-D1 (PLXND1) {active}, Sema3e, Rnd2
PMID: 19136556
Next: step 10

Reaction 10
Inputs: RRas/GTP {active} + GDP
Outputs: GTP + RRas/GDP {inactive}
Enzyme or catalyst: Sema3e/Plexin-D1/Rnd2
Where:
  RRas/GTP {active} = complex of RRas, GTP
  RRas/GDP {inactive} = complex of GDP, RRas
PMID: 19136556, 20385769
Next: endothelial cell migration, cell adhesion mediated by integrin, regulation of axonogenesis

Reaction 11: Complex assembly
Inputs: Sema3e/Plexin-D1
Location: integral to membrane
PMID: 21724832

Reaction 12: Complex assembly
Inputs: Sema3e/Plexin-D1
Location: integral to membrane
PMID: 21724832

Reaction 13: Complex assembly
Inputs: Plexin-D1/Nrp1 [integral to membrane] + Sema3e [extracellular region]
Outputs: Sema3e/Plexin-D1/Nrp1 [integral to membrane]
Where:
  Plexin-D1/Nrp1 = complex of Plexin-D1 (PLXND1), Nrp1
  Sema3e/Plexin-D1/Nrp1 = complex of Plexin-D1 (PLXND1), Sema3e, Nrp1
PMID: 18054858, 10520995, 15239958
Next: regulation of axonogenesis

Reaction 14: Complex assembly
Inputs: Plexin-D1 (PLXND1) [integral to membrane] + Sema4a [extracellular region]
Outputs: Sema4a/Plexin-D1 [integral to membrane]
Where:
  Sema4a/Plexin-D1 = complex of Plexin-D1 (PLXND1), Sema4a
PMID: 22325954, 17318185
Next: step 15, step 16, cell migration, cell adhesion mediated by integrin

Reaction 15: Gene expression
Product: VEGFA
Positive regulators: the process Macrophage | Sema4a/Plexin-D1 [integral to membrane]
PMID: 22442441

Reaction 16: Complex assembly
Inputs: Sema4a/Plexin-D1
Location: integral to membrane
PMID: 17318185

Reaction 17
Inputs: Sema3e
Outputs: p61-Sema3e (cleaved)
Location: extracellular region
Positive regulators: the process serine-type endopeptidase activity
PMID: 16024618
Next: step 18

Reaction 18: Complex assembly
Inputs: Plexin-D1/Nrp1 [integral to membrane] + p61-Sema3e (cleaved) [extracellular region]
Outputs: p61-Sema3e (cleaved)/Plexin-D1/Nrp1 [integral to membrane]
Where:
  p61-Sema3e (cleaved)/Plexin-D1/Nrp1 = complex of p61-Sema3e (cleaved), Plexin-D1 (PLXND1), Nrp1
PMID: 16024618

Reaction 19: Complex assembly
Inputs: Plexin-D1/Nrp1 [integral to membrane] + Sema3c [extracellular region]
Outputs: Sema3c/Plexin-D1/Nrp1 [integral to membrane]
Where:
  Sema3c/Plexin-D1/Nrp1 = complex of Plexin-D1 (PLXND1), Nrp1, Sema3c
PMID: 18625214, 15239958

Participating genes (24): ARF6, IQSEC1, ITGA1, ITGA10, ITGA11, ITGA2, ITGA3, ITGA4, ITGA5, ITGA6, ITGA7, ITGA8, ITGA9, ITGAV, ITGB1, NRP1, PIP5K1B, PLXND1, RND2, RRAS, SEMA3C, SEMA3E, SEMA4A, VEGFA

These steps make up the pathway: Plexin-D1 Signaling
NCI-Nature Pathway Interaction Database plexind1_pathway

Outcomes:
- focal adhesion assembly: inhibitors (-): Sema3e/Plexin-D1
- endothelial cell migration: inhibitors (-): RRas/GDP {inactive}
- endothelial cell migration: inhibitors (-): Arf6/GTP {active}
- receptor recycling: positive regulators: ARFGEP100 (IQSEC1) {active}
- regulation of synapse organization: inhibitors (-): Sema3e/Plexin-D1
- cell adhesion mediated by integrin: inhibitors (-): RRas/GDP {inactive}
- cell adhesion mediated by integrin: inhibitors (-): Sema4a/Plexin-D1
- cell adhesion mediated by integrin: inhibitors (-): alpha-beta1 Integrin
- regulation of axonogenesis: inhibitors (-): RRas/GDP {inactive}
- regulation of axonogenesis: positive regulators: Sema3e/Plexin-D1/Nrp1
- cell migration: positive regulators: Sema4a/Plexin-D1
- cell migration: positive regulators: Macrophage